Pentose phosphate pathway in Thermosynechococcus vestitus (strain NIES-2133 / IAM M-273 / BP-1)

Class: Carbohydrate degradation

Sub-pathway: D-ribose 5-phosphate from D-ribulose 5-phosphate (non-oxidative stage)
Step 1 of 1: Ribose-5-phosphate isomerase A, gene rpiA (tll1273), UniProt Q8DJF2, EC 5.3.1.6
  aldehydo-D-ribose 5-phosphate = D-ribulose 5-phosphate [RHEA:14657]
  Evidence for the pathway: by sequence model

Sub-pathway: D-glyceraldehyde 3-phosphate and beta-D-fructose 6-phosphate from D-ribose 5-phosphate and D-xylulose 5-phosphate (non-oxidative stage)
Step 2 of 3: Transaldolase, gene tal (tll0467), UniProt Q8DLL7, EC 2.2.1.2
  D-sedoheptulose 7-phosphate + D-glyceraldehyde 3-phosphate = D-erythrose 4-phosphate + beta-D-fructose 6-phosphate [RHEA:17053]
  Location: Cytoplasm
  Evidence for the pathway: by sequence model
